MNXR162020: Phospholipid: diacylglycerol acyltransferase (16:0/16:1(9Z)/16:0)

Reaction: 1,2-Diacyl-sn-glycerol(16:0/16:1(9Z)) (MNXM1091511) + 1,2-dihexadecanoyl-sn-glycero-3-phosphoethanolamine (MNXM32178) = Triacylglycerol (16:0/16:1(9Z)/16:0) (MNXM1094176) + 1-hexadecanoyl-sn-glycero-3-phosphoethanolamine (MNXM32511)
Not balanced or not checked.
Compounds:
- 1,2-Diacyl-sn-glycerol(16:0/16:1(9Z)) (MNXM1091511; biggM:12dgr1601619Z)
- 1,2-dihexadecanoyl-sn-glycero-3-phosphoethanolamine (MNXM32178; chebi:73005), C37H74NO8P, charge 0, SMILES CCCCCCCCCCCCCCCC(=O)OC[C@H](COP(=O)([O-])OCC[NH3+])OC(=O)CCCCCCCCCCCCCCC
- Triacylglycerol (16:0/16:1(9Z)/16:0) (MNXM1094176; biggM:tag1601619Z160)
- 1-hexadecanoyl-sn-glycero-3-phosphoethanolamine (MNXM32511; chebi:73004), C21H44NO7P, charge 0, SMILES CCCCCCCCCCCCCCCC(=O)OC[C@@H](O)COP(=O)([O-])OCC[NH3+]

The same reaction in each source database:
- BiGG PLDAGAT_PALM_HDE_PALM_PE_10_c (Phospholipid: diacylglycerol acyltransferase (16:0/16:1(9Z)/16:0)): 1-Acyl-sn-glycero-3-phosphoethanolamine (n-C16:0) + Triacylglycerol (16:0/16:1(9Z)/16:0) = Phosphatidylethanolamine (dihexadecanoyl, n-C16:0) + 1,2-Diacyl-sn-glycerol(16:0/16:1(9Z))
